Organism: Pongo abelii (Sumatran orangutan) (Pongo pygmaeus abelii)

Member: Cytosolic phospholipase A2, gene PLA2G4A, UniProt Q5R8A5, EC 3.1.1.4, 3.1.1.5
  a 1,2-diacyl-sn-glycero-3-phosphocholine + H2O => a 1-acyl-sn-glycero-3-phosphocholine + a fatty acid + H(+) [RHEA:15801]
  a 1-O-alkyl-2-acyl-sn-glycero-3-phosphocholine + H2O => a 1-O-alkyl-sn-glycero-3-phosphocholine + a fatty acid + H(+) [RHEA:36231]
  a 1-acyl-sn-glycero-3-phosphocholine + H2O => sn-glycerol 3-phosphocholine + a fatty acid + H(+) [RHEA:15177]
  1-hexadecanoyl-2-(5Z,8Z,11Z,14Z-eicosatetraenoyl)-sn-glycero-3-phosphocholine + H2O => 1-hexadecanoyl-sn-glycero-3-phosphocholine + (5Z,8Z,11Z,14Z)-eicosatetraenoate + H(+) [RHEA:40427]
  1,2-di-(5Z,8Z,11Z,14Z-eicosatetraenoyl)-sn-glycero-3-phosphocholine + H2O => 1-(5Z,8Z,11Z,14Z-eicosatetraenoyl)-sn-glycero-3-phosphocholine + (5Z,8Z,11Z,14Z)-eicosatetraenoate + H(+) [RHEA:41075]
  1-octadecanoyl-2-(5Z,8Z,11Z,14Z-eicosatetraenoyl)-sn-glycero-3-phosphocholine + H2O => 1-octadecanoyl-sn-glycero-3-phosphocholine + (5Z,8Z,11Z,14Z)-eicosatetraenoate + H(+) [RHEA:40519]
  1-hexadecanoyl-2-(9Z,12Z-octadecadienoyl)-sn-glycero-3-phosphocholine + H2O => (9Z,12Z)-octadecadienoate + 1-hexadecanoyl-sn-glycero-3-phosphocholine + H(+) [RHEA:40811]
  1-octadecanoyl-2-(9Z,12Z,15Z-octadecatrienoyl)-sn-glycero-3-phosphocholine + H2O => (9Z,12Z,15Z)-octadecatrienoate + 1-octadecanoyl-sn-glycero-3-phosphocholine + H(+) [RHEA:41307]
  1-(5Z,8Z,11Z,14Z-eicosatetraenoyl)-2-hexadecanoyl-sn-glycero-3-phosphocholine + H2O => 1-(5Z,8Z,11Z,14Z-eicosatetraenoyl)-sn-glycero-3-phosphocholine + hexadecanoate + H(+) [RHEA:41071]
  1-O-hexadecyl-2-(5Z,8Z,11Z,14Z)-eicosatetraenoyl-sn-glycero-3-phosphocholine + H2O => 1-O-hexadecyl-sn-glycero-3-phosphocholine + (5Z,8Z,11Z,14Z)-eicosatetraenoate + H(+) [RHEA:41067]
  1,2-di-(9Z-octadecenoyl)-sn-glycero-3-phospho-(1'-sn-glycerol) + H2O => 1-(9Z-octadecenoyl)-sn-glycero-3-phospho-(1'-sn-glycerol) + (9Z)-octadecenoate + H(+) [RHEA:41123]
  1-octadecanoyl-2-(5Z,8Z,11Z,14Z-eicosatetraenoyl)-sn-glycero-3-phosphate + H2O => 1-octadecanoyl-sn-glycero-3-phosphate + (5Z,8Z,11Z,14Z)-eicosatetraenoate + H(+) [RHEA:40451]
  1-hexadecanoyl-sn-glycero-3-phosphocholine + H2O => sn-glycerol 3-phosphocholine + hexadecanoate + H(+) [RHEA:40435]
  2-(prostaglandin E2)-sn-glycero-3-phosphoethanolamine + H2O => sn-glycero-3-phosphoethanolamine + prostaglandin E2 + H(+) [RHEA:53704]
  2-[(15S)-hydroxy-(5Z,8Z,11Z,13E)-eicosatetraenoyl]-sn-glycero-3-phosphocholine + H2O => (15S)-hydroxy-(5Z,8Z,11Z,13E)-eicosatetraenoate + sn-glycerol 3-phosphocholine + H(+) [RHEA:53700]
  2-[(15R)-hydroxy-(5Z,8Z,11Z,13E)-eicosatetraenoyl]-sn-glycero-3-phosphocholine + H2O => (15R)-hydroxy-(5Z,8Z,11Z,13E)-eicosatetraenoate + sn-glycerol 3-phosphocholine + H(+) [RHEA:53696]
  2-(prostaglandin E2)-sn-glycero-3-phosphocholine + H2O => prostaglandin E2 + sn-glycerol 3-phosphocholine + H(+) [RHEA:53692]
  2-[(11R)-hydroxy-(5Z,8Z,12E,14Z)-eicosatetraenoyl]-sn-glycero-3-phosphocholine + H2O => (11R)-hydroxy-(5Z,8Z,12E,14Z)-eicosatetraenoate + sn-glycerol 3-phosphocholine + H(+) [RHEA:53688]
  1-(5Z,8Z,11Z,14Z-eicosatetraenoyl)-2-O-hexadecyl-sn-glycero-3-phosphocholine + H2O => 2-O-hexadecyl-sn-glycero-3-phosphocholine + (5Z,8Z,11Z,14Z)-eicosatetraenoate + H(+) [RHEA:41271]
  1-octadecanoyl-2-(5Z,8Z,11Z,14Z-eicosatetraenoyl)-sn-glycero-3-phosphocholine + glycerol => 1-(5Z,8Z,11Z,14Z-eicosatetraenoyl)-glycerol + 1-octadecanoyl-sn-glycero-3-phosphocholine [RHEA:41099]
  1-octadecanoyl-2-(9Z,12Z,15Z-octadecatrienoyl)-sn-glycero-3-phosphocholine + glycerol => 1-(9Z,12Z,15Z-octadecatrienoyl)-glycerol + 1-octadecanoyl-sn-glycero-3-phosphocholine [RHEA:41087]
  Regulation: Activated by cytosolic calcium, which is necessary for binding to membrane lipids. Activated by phosphorylation in response to mitogenic stimuli.
  Location: Cytoplasm. Golgi apparatus membrane. Nucleus envelope
  Evidence for the pathway: by similarity

Pathway: leukotriene B4 biosynthesis (lipid metabolism) in Pongo abelii (Sumatran orangutan) (Pongo pygmaeus abelii).
